Reaction catalysed:
- presqualene diphosphate + NADPH + H(+) = squalene + diphosphate + NADP(+)
Rhea reactions: presqualene diphosphate + NADPH + H(+) = squalene + diphosphate + NADP(+) (RHEA:22232)

Swiss-Prot proteins (1 in 1 organisms):
- Botryococcus braunii (Green alga): SSL-2 (G0Y287)

This is EC 1.3.1.96, Botryococcus squalene synthase.
Class: Oxidoreductases (EC 1.-.-.-) > Acting on the CH-CH group of donors (EC 1.3.-.-) > With NAD(+) or NADP(+) as acceptor (EC 1.3.1.-)
Comments:
- Isolated from the green alga Botryococcus braunii BOT22.
- Acts in the reverse direction. cf. EC 2.5.1.21, where squalene is formed directly from farnesyl diphosphate.
